SUB1: pathway-derived functional interactions
Reactome functional interaction network. Organism: Homo sapiens.

- SUB1 is acted on by [expression control] CEBPB, CTCF, EP300, FOS, GTF2B, JUN, JUND, MAX, MYC, RAD21, SMARCC1, STAT3, TAF1, TBP, USF1, USF2.